Organisms with evidence: Amycolatopsis methanolica, Corynebacterium glutamicum ATCC 13032, Mycobacterium smegmatis, Mycobacterium tuberculosis, Mycobacterium tuberculosis H37Rv, Rhodococcus erythropolis
Source: MetaCyc
The source copy stores no step order; order and directions below are inferred from shared metabolites.

Steps:
1. formaldehyde + mycothiol => S-(hydroxymethyl)mycothiol (spontaneous)
   follows step 3
2. S-(hydroxymethyl)mycothiol + NAD+ => S-formylmycothiol + NADH + H+ (EC 1.1.1.306)
   enzyme: mycothiol-dependent formaldehyde dehydrogenase [Mycobacterium tuberculosis], encoded by mscR (O53533)
   enzyme: mycothiol-dependent formaldehyde dehydrogenase [Corynebacterium glutamicum], encoded by fadH (Q8NTI8)
3. S-formylmycothiol + H2O => H+ + mycothiol + formate (EC 3.13.1.-)
   no enzyme is linked to this step in the database

Genes (2): mscR, fadH

This is the pathway formaldehyde oxidation III (mycothiol-dependent)

Identifier: PWY1G-170
Synonyms: mycothiol-dependent formaldehyde detoxification
Pathway class: Formaldehyde Oxidation
Part of: methanol oxidation to carbon dioxide
Expected taxonomic range: Actinobacteria
References: PMID 3160586, 24065717, 9202149, 12420157, 1597190, 12809551, 11073907

Summary:
General Background

The detoxification of the highly toxic formaldehyde is a major biochemical necessity for most life forms. In the case of methylotrophic bacteria, formaldehyde is not just a toxic compound, but also a central intermediate. It has been suggested that the formaldehyde concentration in the cytoplasm of a methylotroph would rise to 100 mM in less than 1 minute if formaldehyde consumption would stop [PMID 11073907]. Several different pathways for Formaldehyde Oxidation are known in bacteria, encoded by unrelated or distantly related genes.

About This Pathway

Even though glutathione is almost a universal thiol, present in eukaryotes, Gram negative bacteria, and several Gram positive bacteria, there are some organisms that produce alternative thiols. One such group is the actinomycetes, including the mycobacteria, which produce the unique compound mycothiol as their main thiol (see the pathway mycothiol biosynthesis and [PMID 12420157]). In these organisms a new type of formaldehyde dehydrogenase was discovered, which is specific to mycothiol as its cofactor [PMID 3160586, 1597190, 9202149]. This enzyme catalyzes a very similar reaction to the glutathione-dependent enzyme NAD- and glutathione-dependent formaldehyde dehydrogenase. S-hydroxymethylmycothiol, which is formed spontaneously by mycothiol and formaldehyde, is oxidized to S-formylmycothiol in the presence of NAD+. The product is then hydrolyzed to formate and mycothiol [PMID 12809551]. It is still not known whether the hydrolysis is catalyzed enzymatically.
